# YBX2 (Y-box binding protein 2)

Organism: Homo sapiens
Source: PhosphoSitePlus regulatory sites

Modified sites with a known effect (2):
- T115 phosphorylation: GFINRNDtKEDVFVH | domain CSD | function: protein stabilization; ubiquitination | process: translation, induced | note: inhibits ubiquitination | PMID 37860762
- S137 phosphorylation: NPRKFLRsVGDGETV | domain CSD | function: protein stabilization; ubiquitination | process: translation, induced | note: inhibits ubiquitination | PMID 37860762

UniProt: Q9Y2T7
